MNXR186701: reaction in the MetaNetX namespace

Reaction: 17-4-hydroxyphenylheptadecanoyl-PpsAE + 3 malonyl-CoA + 5 NADPH = 5 CO2 + O-(S-C35-(phenol)carboxyphthiodiolenoneylpantetheine-4'-phosphoryl)-L-serine residue + 5 NADP(+) + 5 CoA + 2 H2O
Not balanced or not checked.
Compounds:
- 17-4-hydroxyphenylheptadecanoyl-PpsAE (MNXM1091428; seedM:cpd36737), C37H62N3O10PS*2, charge 0, SMILES [*][NH2+][C@@H](COP(=O)([O-])OCC(C)(C)[C@@H](O)C(=O)NCCC(=O)NCCSC(=O)CCCCCCCCCCCCCCCCC1=CC=C(O)C=C1)C([*])=O
- malonyl-CoA (MNXM1106093; chebi:57384), C24H33N7O19P3S, charge -5, SMILES CC(C)(COP(=O)([O-])OP(=O)([O-])OC[C@H]1O[C@@H](N2C=NC3=C2N=CN=C3N)[C@H](O)[C@@H]1OP(=O)([O-])[O-])[C@@H](O)C(=O)NCCC(=O)NCCSC(=O)CC(=O)[O-]
- NADPH (MNXM738702; chebi:57783), C21H26N7O17P3, charge -4, SMILES NC(=O)C1=CN([C@@H]2O[C@H](COP(=O)([O-])OP(=O)([O-])OC[C@H]3O[C@@H](N4C=NC5=C4N=CN=C5N)[C@H](OP(=O)([O-])[O-])[C@@H]3O)[C@@H](O)[C@H]2O)C=CC1
- CO2 (MNXM13; chebi:16526), CO2, charge 0, SMILES O=C=O
- O-(S-C35-(phenol)carboxyphthiodiolenoneylpantetheine-4'-phosphoryl)-L-serine residue (MNXM164642; chebi:142259), C49H81N3O13PS*2, charge -1, SMILES [*]N[C@@H](COP(=O)([O-])OCC(C)(C)[C@@H](O)C(=O)NCCC(=O)NCCSC(=O)C(C)C(=O)/C(C)=C/CCC[C@@H](O)C[C@H](O)CCCCCCCCCCCCCCCCC1=CC=C(O)C=C1)C([*])=O
- NADP(+) (MNXM5; chebi:58349), C21H25N7O17P3, charge -3, SMILES NC(=O)C1=CC=C[N+]([C@@H]2O[C@H](COP(=O)([O-])OP(=O)([O-])OC[C@H]3O[C@@H](N4C=NC5=C4N=CN=C5N)[C@H](OP(=O)([O-])[O-])[C@@H]3O)[C@@H](O)[C@H]2O)=C1
- CoA (MNXM727276; chebi:57287), C21H32N7O16P3S, charge -4, SMILES CC(C)(COP(=O)([O-])OP(=O)([O-])OC[C@H]1O[C@@H](N2C=NC3=C2N=CN=C3N)[C@H](O)[C@@H]1OP(=O)([O-])[O-])[C@@H](O)C(=O)NCCC(=O)NCCS
- H2O (WATER; mnx:WATER), H2O, charge 0, SMILES [H]O[H]

The same reaction in each source database:
- ModelSEED rxn46129: 5 NADPH + 10 H+ + 3 Malonyl-CoA + 17-4-hydroxyphenylheptadecanoyl-PpsAE = 2 H2O + 5 NADP + 5 CoA + 5 CO2 + phenolcarboxyphthiodiolenone-PpsAE-PKS
